Candidate Homo sapiens genes, from OCR of the figure and alias matching: HPSE, CXCL10, HGF, IRS1, PIR
Candidate Mus musculus genes, from OCR of the figure and alias matching: Hpse, hs, Cxcl10, Hgf, Irs1, Pir

Caption: Heparanase triggers multiple pathways that drive myeloma progression. (1) Enhanced expression of heparanase by myeloma cells: augments gene transcription by enhancing acetylation of histones, stimulates exosome biogenesis by trimming the heparan sulfate chains of syndecan-1 thereby priming formation of the syndecan-syntenin-ALIX complex, downregulates CXCL10 causing increased tumor cell proliferation and activates ERK via the insulin signaling pathway resulting in enhanced expression of MMP-9 and VEGF. (2) Shedding of syndecan-1 from the myeloma surface is driven by the heparanase-mediated trimming of heparan sulfate and by the increase in MMP-9 secretion. The shed syndecan-1 complexes with VLA-4 and VEGFR2 on the tumor cell surface stimulating Rac signaling and resulting in cell migration/invasion. (3) Via the same mechanism as in tumor cells, shed syndecan-1 initiates Rac signaling in endothelial cells that promotes angiogenesis. Increased angiogenesis also occurs when angiogenic growth factors (VEGF, HGF) bound to shed syndecan-1 heparan sulfate chains activate receptors on endothelial cells and when exosomes bearing VEGF, HGF and heparanase cargo dock with endothelial cells. (4) Similarly, HGF bound to shed syndecan-1 activates the cMet receptor on osteoblasts that via an IL-11 feedback mechanism increases RANKL secretion leading to osteoclast activation and osteolysis. (5) Myeloma cells having elevated heparanase expression exhibit resistance to commonly used anti-myeloma drugs, including proteasome inhibitors (bortezomib, carfilzomib) and the alkylating agent melphalan. Conversely, exposure of cells to the heparanase inhibitor Roneparstat blocks the multiple pathways that are stimulated by heparanase (e.g., syndecan shedding, angiogenesis) resulting in decreased drug resistance and inhibition of myeloma growth in vivo
Paper: Heparanase: A Dynamic Promoter of Myeloma Progression. Anurag Purushothaman, et al. Adv Exp Med Biol. ;1221:331-349. PMC8046021, F1
Pathway figure: Heparanase triggers multiple pathways that drive myeloma progression
